Organism: Homo sapiens
Source: TRRUST v2
Content: regulatory links found by sentence-based text mining and checked by hand

Targets, direction not stated (2):
- IL2 (interleukin 2): PMID 16624804
- SIN3A (SIN3 transcription regulator family member A): PMID 24748658

Transcription factor: FOXK2 (forkhead box K2)
